Activation of CI

Organism: Drosophila melanogaster
Source: Reactome R-DME-216119

Spatzle (SPZ) dimer binding leads to Toll (TL) receptor homodimerisation and activation.
PMID: 14556242

Parent pathway: N-HH ligand bound to PTC receptor complex

Steps in order:

Step 1: Dissociation of CI from COS
Inputs: Phospho (9 sites) Act SMO:Phospho (2 sites) COS:CI:Phospho FU [plasma membrane]
Outputs: CI [cytosol] + Phospho (9 sites) Act SMO:Phospho (2 sites) COS:Phospho FU [plasma membrane]
Coastal2 (COS) phosphorylated on Ser572 has reduced affinity for Cubitus Interruptus (CI). This may contribute to partial dissociation of CI from COS complexes.
Where:
  Phospho (9 sites) Act SMO:Phospho (2 sites) COS:CI:Phospho FU = complex of Phospho (2 sites) COS:CI:Phospho FU, Phospho (9 sites) SMO
  Phospho (2 sites) COS:CI:Phospho FU = complex of Phospho FU, CI, Phospho (2 sites) COS
  Phospho FU: with O-phospho-L-threonine at 158
  Phospho (2 sites) COS: with O-phospho-L-serine at 572, O-phospho-L-serine at 931
  Phospho (9 sites) SMO: with O-phospho-L-serine at 667, O-phospho-L-serine at 687, O-phospho-L-serine at 740, O-phospho-L-serine at 670, O-phospho-L-serine at 673, O-phospho-L-serine at 690, O-phospho-L-serine at 693, O-phospho-L-serine at 743, O-phospho-L-serine at 746
  Phospho (9 sites) Act SMO:Phospho (2 sites) COS:Phospho FU = complex of Phospho (2 sites) COS:Phospho FU, Phospho (9 sites) SMO
  Phospho (2 sites) COS:Phospho FU = complex of Phospho FU, Phospho (2 sites) COS
PMID: 17881487, 17671093
Follows, from another pathway: Autophosphorylated FU phosphorylates COS (in Activation of SMO)
Next: step 2, step 3

Step 2: Liberation of CI from SU(FU) repression
Inputs: ATP [cytosol] + Phospho (9 sites) Act SMO:Phospho (2 sites) COS:Phospho FU [plasma membrane] + CI:SU(FU) [cytosol]
Outputs: CI [cytosol] + Phospho (9 sites) Act SMO:Phospho (2 sites) COS:Phospho FU [plasma membrane] + ADP [cytosol] + Phospho SU(FU) [cytosol]
Catalyst: FU [cytosol], protein serine/threonine kinase activity (EC 2.7.11.-)
Cubitus Interruptus (CI) that is spared from proteolysis is liberated from the repressive effects of its direct binding partner, Supressor of Fused (SU(FU)), by Fused (FU) Ser/Thr kinase activity. FU is believed to phosphorylate SU(FU) but it is not known if this relieves repression.
Where:
  CI:SU(FU) = complex of CI, SU(FU)
  Phospho SU(FU): with phosphorylated residue
PMID: 15750186, 14636583, 10825151, 14523402
Follows, from another pathway: Formation of the CI:SU(FU) complex (in Assembly of the CI containing complexes)
Next: step 3

Step 3: CI transports from the cytosol to the nucleus
Inputs: CI [cytosol]
Outputs: CI [nucleoplasm]
Cubitus Interruptus (CI) access to the nucleus increases in response to Hedgehog signalling, most likely due to reduced cytoplasmic tethering by both Coastal2 (COS) and Suppressor of Fused (SU(FU)) complexes. However, the vast majority of CI is cytoplasmic.
PMID: 11090136, 10529426, 10952898, 10458606, 17925225, 10862750, 15063184, 14523402
Next: step 4
Leads on, in another pathway, to: RDX binds to and ubiquitinates CI (in Nuclear CI is degraded)

Step 4: CI activates transcription
Inputs: CI
Outputs: CI
Compartment: nucleoplasm
Cubitus Interruptus (CI) activates transcription of ptc and several tissue-specific target genes that include direct CI binding sites in their regulatory sequences. CREB binding protein, CBP (NEJ) co-activator contributes to transcriptional activation.
PMID: 10862738, 8769644, 10102270, 9109493, 9122207, 11997517, 9431812

Participating genes (5): Su(fu), ci, cos, fu, smo